A biochemical reaction

[Equation]
2-(Acetamidomethylene)succinate + 2 H2O <=> Acetate + Succinate semialdehyde + Ammonia + CO2

[Compounds]
H2O (C00001, H2O)
CO2 (C00011, CO2)
Ammonia (C00014, NH3)
Acetate (C00033, C2H4O2)
Succinate semialdehyde (C00232, C4H6O3)
2-(Acetamidomethylene)succinate (C01215, C7H9NO5)

[Substrate-product pairs]
Acetate / 2-(Acetamidomethylene)succinate (RC00300)
Succinate semialdehyde / 2-(Acetamidomethylene)succinate (RC00575)

[Pathways]
Vitamin B6 metabolism (map00750)
Microbial metabolism in diverse environments (map01120)

The reaction described above: 2-(acetamidomethylene)succinate amidohydrolase (deaminating, decarboxylating)
KEGG reaction R01649

[Enzymes]
2-(acetamidomethylene)succinate hydrolase (EC 3.5.1.29)

[Orthologs]
2-(acetamidomethylene)succinate hydrolase (K18614)

[Cross-references]
RHEA: 10435

[References]
Mukherjee T et al. PLP catabolism: identification of the 2-(Acetamidomethylene)succinate hydrolase gene in Mesorhizobium loti MAFF303099. Biochemistry 47:6233-41 (2008) PMID:18476725
